MNXR132894: reaction in the MetaNetX namespace

Reaction: H(+) (MNXM1) + NADPH (MNXM738702) + pyridine-3-carbaldehyde (MNXM79877) = NADP(+) (MNXM5) + pyridine 3-methanol (MNXM64586)
Mass and charge balanced.
Compounds:
- H(+) (MNXM1; mnx:PROTON), H, charge 1, SMILES [H+]
- NADPH (MNXM738702; chebi:57783), C21H26N7O17P3, charge -4, SMILES NC(=O)C1=CN([C@@H]2O[C@H](COP(=O)([O-])OP(=O)([O-])OC[C@H]3O[C@@H](N4C=NC5=C4N=CN=C5N)[C@H](OP(=O)([O-])[O-])[C@@H]3O)[C@@H](O)[C@H]2O)C=CC1
- pyridine-3-carbaldehyde (MNXM79877; chebi:28345), C6H5NO, charge 0, SMILES O=CC1=CC=CN=C1
- NADP(+) (MNXM5; chebi:58349), C21H25N7O17P3, charge -3, SMILES NC(=O)C1=CC=C[N+]([C@@H]2O[C@H](COP(=O)([O-])OP(=O)([O-])OC[C@H]3O[C@@H](N4C=NC5=C4N=CN=C5N)[C@H](OP(=O)([O-])[O-])[C@@H]3O)[C@@H](O)[C@H]2O)=C1
- pyridine 3-methanol (MNXM64586; chebi:45213), C6H7NO, charge 0, SMILES OCC1=CN=CC=C1
EC numbers: 1.1.1; 1.1.1.149 (20alpha-hydroxysteroid dehydrogenase); 1.1.1.184 (carbonyl reductase (NADPH)); 1.1.1.19 (glucuronate reductase); 1.1.1.2 (alcohol dehydrogenase (NADP(+))); 1.1.1.21 (aldose reductase); 1.1.1.213 (3alpha-hydroxysteroid dehydrogenase (Re-specific)); 1.1.1.50 (3alpha-hydroxysteroid 3-dehydrogenase (Si-specific)); 1.1.1.65 (pyridoxine 4-dehydrogenase); 1.3.1.20 (trans-1,2-dihydrobenzene-1,2-diol dehydrogenase)

The same reaction in each source database:
- Rhea 58776: pyridine 3-methanol + NADP(+) = pyridine-3-carbaldehyde + NADPH + H(+)
- SABIO-RK 6708: H+ + NADPH + 3-Pyridinecarboxaldehyde = NADP+ + 3-Pyridinemethanol
- SABIO-RK 6776: H+ + NADPH + Pyridine-3-aldehyde = NADP+ + 3-Pyridinemethanol
